Reaction: versiconol acetate O-acetylhydrolase
KEGG reaction R10398

Equation
Versiconol acetate + H2O <=> Versiconol + Acetate

Compounds
* H2O (C00001, H2O)
* Acetate (C00033, C2H4O2)
* Versiconol acetate (C20506, C20H18O9)
* Versiconol (C20508, C18H16O8)

Substrate-product pairs
* Acetate / Versiconol acetate (RC00020)
* Versiconol acetate / Versiconol (RC00041)

Pathways
* Aflatoxin biosynthesis (map00254)
* Biosynthesis of secondary metabolites (map01110)

Enzymes
* versiconal hemiacetal acetate esterase (EC 3.1.1.94)

Orthologs
* versiconal hemiacetal acetate esterase (ESTA, K17648)

Cross-references
* RHEA: 35722
